Reaction: H2O + Dihydroceramide <-> Fatty acid + Sphinganine (SABIO-RK)
Pathways: Metabolic pathways; Sphingolipid metabolism
KEGG Reaction: R06518